1-Nitrosonaphthalene <=> N-Hydroxy-1-aminonaphthalene
KEGG reaction R07029

Equation:
1-Nitrosonaphthalene <=> N-Hydroxy-1-aminonaphthalene

Compounds:
1-Nitrosonaphthalene (C14788, C10H7NO)
N-Hydroxy-1-aminonaphthalene (C14789, C10H9NO)

Substrate-product pairs:
1-Nitrosonaphthalene / N-Hydroxy-1-aminonaphthalene (RC01361)

Pathways:
Metabolism of xenobiotics by cytochrome P450 (map00980)

Comment:
unclear reaction
